receptor
Organism: Homo sapiens
Source: Kirouac2010, mainclass

Members (84):
- ACVR1, ADIPOR1, ATRN, CCR1, CCR10, CCR2, CCR3, CCR4, CCR5, CCR6, CCR7, CCR8, CCR9, CD27, CD4, CD74, CRLF2, CSF1R, CSF2RA, CSF3R, CX3CR1, CXCR2, CXCR3, CXCR4, CXCR5, CXCR6, EDNRA, EDNRB, EGFR, EPOR, FAS, FLT1, FLT3, FLT4, FZD1, GFRA1, HCRTR1, IFNAR1, IGF1R, IGF2R, IL10RA, IL11RA, IL12RB1, IL13RA1, IL15RA, IL17RA, IL17RB, IL17RC, IL18R1, IL1R1
- IL20RA, IL2RG, IL3RA, IL4R, IL5RA, IL6R, IL7R, IL9R, ITGB1, JAG1, KDR, KIT, LEPR, LIFR, MPL, MST1R, NGFR, NOTCH1, NTRK1, OSMR, PDGFRA, PDGFRB, PLAUR, PTCH1, SMO, TEK, TGFBR1, TNFRSF10A, TNFRSF14, TNFRSF17, TNFRSF18, TNFRSF4, TNFRSF8, XCR1